URGCP-MRPS24 (Homo sapiens): relations recorded in Comparative Toxicogenomics Database

URGCP-MRPS24 is affected by Tetrachlorobisphenol A [PMID 31326446]; cisplatin [PMID 27392435]; doxorubicin [PMID 29803840]; gallic acid [PMID 34408198]; trichostatin A [PMID 28542535].